A KEGG ortholog group

## Pathways
* DNA replication (map03030)

## Functional classification
* KEGG Orthology (KO) > Brite Hierarchies > Protein families: genetic information processing > DNA replication proteins
* Enzymes > 5. Isomerases > 5.6  Isomerases altering macromolecular conformation > 5.6.2  Enzymes altering nucleic acid conformation > 5.6.2.3  DNA 5'-3' helicase
* DNA replication proteins > Prokaryotic type > DNA Replication Initiation Factors > Initiation factors (archaeal)

Name of this ortholog: replicative DNA helicase Mcm
KEGG ortholog K10726
Symbol: mcm
EC: 5.6.2.3

## Cross-references
* COG: COG1241

## References
* Carpentieri F et al. Physical and functional interaction between the mini-chromosome maintenance-like DNA helicase and the single-stranded DNA binding protein from the crenarchaeon Sulfolobus solfataricus. J Biol Chem 277:12118-27 (2002) doi:10.1074/jbc.M200091200
